Text mining of the figure suggests these Homo sapiens genes: CD9, HDAC1, HDAC2, CD14, SIRT1, SIRT4, HDAC3, HDAC11, HDAC10, HDAC8, SIRT6, HDAC7, LRP1, SIRT3, SIRT5, SIRT2, IRF6, SIRT7, HDAC5, HDAC6, HDAC4, HDAC9

Caption: CD9 expression is downregulated by either inactivation of HDAC (e.g., by LPS or cigarette smoke exposure) or activation of the mevalonate pathway. The loss of CD9 causes the transfer of the LPS-signaling mediator CD14 from tetraspanin-enriched microdomains to lipid rafts and thereby leads to augmentation of LPS-induced inflammatory signaling in macrophages. Theophylline and dexamethasone (which activate HDACs) or statins (which inhibit the mevalonate pathway) upregulate CD9 and may reverse this cascade in inflammatory lung diseases, including COPD.
Paper: Statins Decrease Lung Inflammation in Mice by Upregulating Tetraspanin CD9 in Macrophages. Yingji Jin, et al. PLoS One. 2013;8(9):e73706. PMC3767596, Figure 8
Pathway figure: Statins Decrease Lung Inflammation in Mice by Upregulating Tetraspanin CD9 in Macrophages
